TROAP-AS1 (Homo sapiens): relations recorded in Comparative Toxicogenomics Database

TROAP-AS1 is affected by sodium arsenite [PMID 34032870].